Organism: Pseudomonas aeruginosa PAO1
Location: Cytoplasmic
General function: regulation of transcription, DNA-templated
Specific function: sequence-specific DNA binding transcription factor activity, sequence-specific DNA binding, DNA binding

Gene Ontology
Function: sequence-specific DNA binding transcription factor activity; sequence-specific DNA binding; DNA binding
Process: regulation of transcription, DNA-templated

Protein: probable transcriptional regulator (PA2281)